A KEGG ortholog group

[Pathways]
- ABC transporters (map02010)

[Functional classification]
- KEGG Orthology (KO) > Brite Hierarchies > Protein families: signaling and cellular processes > Transporters
- Enzymes > 7. Translocases > 7.6  Catalysing the translocation of other compounds > 7.6.2  Linked to the hydrolysis of a nucleoside triphosphate > 7.6.2.8  ABC-type vitamin B12 transporter
- Transporters > ABC transporters, prokaryotic type > Metallic cation, iron-siderophore and vitamin B12 transporters > Vitamin B12 transporter

This ortholog is vitamin B12 transport system ATP-binding protein.
KEGG ortholog K06074
Symbol: btuD
EC: 7.6.2.8

[Genes in model organisms]
- Escherichia coli K-12 MG1655: btuD

[Cross-references]
- COG: COG4138
- GO: 0102023
- TC: 3.A.1.13

[References]
- Friedrich MJ et al. Nucleotide sequence of the btuCED genes involved in vitamin B12 transport in Escherichia coli and homology with components of periplasmic-binding-protein-dependent transport systems. J Bacteriol 167:928-34 (1986) PMID:3528129
